ADP-L-glycero-beta-D-manno-heptose biosynthesis in Shigella sonnei (strain Ss046)

Class: Nucleotide-sugar biosynthesis

Sub-pathway: ADP-L-glycero-beta-D-manno-heptose from D-glycero-beta-D-manno-heptose 7-phosphate
Step 1 of 4: Bifunctional protein HldE, gene hldE (SSON_3189), UniProt Q3YXJ0, EC 2.7.1.167, 2.7.7.70
  D-glycero-beta-D-manno-heptose 7-phosphate + ATP = D-glycero-beta-D-manno-heptose 1,7-bisphosphate + ADP + H(+) [RHEA:27473]
  D-glycero-beta-D-manno-heptose 1-phosphate + ATP + H(+) = ADP-D-glycero-beta-D-manno-heptose + diphosphate [RHEA:27465]
  Evidence for the pathway: by sequence model
Step 3 of 4: Bifunctional protein HldE, gene hldE (SSON_3189), UniProt Q3YXJ0, EC 2.7.1.167, 2.7.7.70
  D-glycero-beta-D-manno-heptose 7-phosphate + ATP = D-glycero-beta-D-manno-heptose 1,7-bisphosphate + ADP + H(+) [RHEA:27473]
  D-glycero-beta-D-manno-heptose 1-phosphate + ATP + H(+) = ADP-D-glycero-beta-D-manno-heptose + diphosphate [RHEA:27465]
  Evidence for the pathway: by sequence model
Step 4 of 4: ADP-L-glycero-D-manno-heptose-6-epimerase, gene hldD (SSON_3786), UniProt Q3YVY3, EC 5.1.3.20
  ADP-D-glycero-beta-D-manno-heptose = ADP-L-glycero-beta-D-manno-heptose [RHEA:17577]
  Cofactors: NADP(+)
  Function: Catalyzes the interconversion between ADP-D-glycero-beta-D-manno-heptose and ADP-L-glycero-beta-D-manno-heptose via an epimerization at carbon 6 of the heptose.
  Evidence for the pathway: by sequence model
